superoxide radicals degradation
Organism: Saccharomyces cerevisiae S288C
Type: Gene Ontology causal activity model

Activities in causal order:
1. superoxide dismutase activity, enabled by SOD1 [GO_REF:0000123]
   hydron + superoxide => dioxygen + hydrogen peroxide [GO_REF:0000123]
   occurs in: cytosol [GO_REF:0000123]
   part of: removal of superoxide radicals [GO_REF:0000123]
   provides input for step 4 (CTA1 catalase activity) [GO_REF:0000123]; step 3 (CTT1 catalase activity) [GO_REF:0000123]

2. superoxide dismutase activity, enabled by SOD2 [GO_REF:0000123]
   hydron + superoxide => hydrogen peroxide + dioxygen [GO_REF:0000123]
   occurs in: cytosol [GO_REF:0000123]
   part of: removal of superoxide radicals [GO_REF:0000123]
   provides input for step 4 (CTA1 catalase activity) [GO_REF:0000123]; step 3 (CTT1 catalase activity) [GO_REF:0000123]

3. catalase activity, enabled by CTT1 [GO_REF:0000123]
   hydrogen peroxide => water + dioxygen [GO_REF:0000123]
   occurs in: cytosol [GO_REF:0000123]
   part of: removal of superoxide radicals [GO_REF:0000123]

4. catalase activity, enabled by CTA1 [GO_REF:0000123]
   hydrogen peroxide => water + dioxygen [GO_REF:0000123]
   occurs in: cytosol [GO_REF:0000123]
   part of: removal of superoxide radicals [GO_REF:0000123]

Gene products: CTA1, CTT1, SOD1, SOD2